Aspartate-semialdehyde dehydrogenase (ASDH, UniProt Q9FVC4)

Organism: not recorded
EC: 1.2.1.11

Reactions catalysed
L-Aspartate-semialdehyde + Phosphate + NADP <= L-Aspartyl-4-phosphate + NADPH + Hydrogen Ion